cytochrome P450 family 105 subfamily E polypeptide 1
KEGG ortholog K21035
Symbol: fas1, CYP105E1

## Functional classification
* KEGG Orthology (KO) > Brite Hierarchies > Protein families: metabolism > Cytochrome P450
* Cytochrome P450 > Cytochrome P450, bacteria type > CYP105 family

## Cross-references
* COG: COG2124

## References
* Crespi M et al. The fas operon of Rhodococcus fascians encodes new genes required for efficient fasciation of host plants. J Bacteriol 176:2492-501 (1994) PMID:8169198
